MNXR155127: Phosphatidatecytidylyl transferase(C20:4,C20:4)

Reaction: CDP diacylglycerol(plasmodium,C20:4,C20:4) + diphosphate = Phosphatidic acid(plasmodium,C20:4,C20:4) + CTP
Not balanced or not checked.
Compounds:
- CDP diacylglycerol(plasmodium,C20:4,C20:4) (MNXM1092680; biggM:cdpdag_pf_20_4_20_4)
- diphosphate (MNXM11; chebi:33019), HO7P2, charge -3, SMILES [H]OP(=O)([O-])OP(=O)([O-])[O-]
- Phosphatidic acid(plasmodium,C20:4,C20:4) (MNXM1093607; biggM:pa_pf_20_4_20_4)
- CTP (MNXM1103718; chebi:37563), C9H12N3O14P3, charge -4, SMILES NC1=NC(=O)N([C@@H]2O[C@H](COP(=O)([O-])OP(=O)([O-])OP(=O)([O-])[O-])[C@@H](O)[C@H]2O)C=C1

The same reaction in each source database:
- BiGG CDS_20_4_20_5 (Phosphatidatecytidylyl transferase(C20:4,C20:4)): Diphosphate + CDP diacylglycerol(plasmodium,C20:4,C20:4) = CTP C9H12N3O14P3 + H+ + Phosphatidic acid(plasmodium,C20:4,C20:4)
